UMP biosynthesis via de novo pathway in Legionella pneumophila (strain Corby)

Class: Pyrimidine metabolism

Sub-pathway: (S)-dihydroorotate from bicarbonate
Step 2 of 3: Aspartate carbamoyltransferase catalytic subunit, gene pyrB (LPC_2715), UniProt A5IGX6, EC 2.1.3.2
  carbamoyl phosphate + L-aspartate = N-carbamoyl-L-aspartate + phosphate + H(+) [RHEA:20013]
  Evidence for the pathway: by sequence model

Sub-pathway: orotate from (S)-dihydroorotate (quinone route)
Step 1 of 1: Dihydroorotate dehydrogenase (quinone), gene pyrD (LPC_1265), UniProt A5ICX8, EC 1.3.5.2
  (S)-dihydroorotate + a quinone = orotate + a quinol [RHEA:30187]
  Cofactors: FMN
  Location: Cell membrane; Peripheral membrane protein
  Evidence for the pathway: by sequence model

Sub-pathway: UMP from orotate
Step 1 of 2: Orotate phosphoribosyltransferase, gene pyrE (LPC_0672), UniProt A5IBA2, EC 2.4.2.10
  orotidine 5'-phosphate + diphosphate = orotate + 5-phospho-alpha-D-ribose 1-diphosphate [RHEA:10380]
  Cofactors: Mg(2+)
  Function: Catalyzes the transfer of a ribosyl phosphate group from 5-phosphoribose 1-diphosphate to orotate, leading to the formation of orotidine monophosphate (OMP).
  Evidence for the pathway: by sequence model
Step 2 of 2: Orotidine 5'-phosphate decarboxylase, gene pyrF (LPC_0841), UniProt A5IBR7, EC 4.1.1.23
  orotidine 5'-phosphate + H(+) = UMP + CO2 [RHEA:11596]
  Evidence for the pathway: by sequence model
